Curated chemical-gene interactions, Comparative Toxicogenomics Database
Organism: Mus musculus

The compound results in increased expression of protein:
- Cxcl1, Il1b, Nfkb1, Ptgs2 (PMID 27838229)
- Il17a, Il18, Il6, Tnf (PMID 26431797)
- Acta2, Tlr4 (PMID 28454924)
- Fasl (PMID 21475811)
- Gpt (PMID 38341106)

The compound results in increased expression of mRNA:
- Il17a, Il18, Il1b, Il6, Tnf (PMID 26431797)
- Elane, Mpo, Nos2 (PMID 38341106)

The compound affects the expression of mRNA:
- Il1b, Nr1i2, Nr1i3, Tnf (PMID 35728726)

The compound results in decreased expression of protein:
- Cldn1, Ocln, Tjp1 (PMID 38341106)

The compound results in increased cleavage of protein:
- Casp1 (PMID 26431797)

The compound results in decreased secretion of protein:
- Il10 (PMID 26706406)

The compound results in increased activity of protein:
- Mpo (PMID 27838229)

The compound results in decreased activity of protein:
- Ugt1a1 (PMID 35728726)

The compound results in decreased expression of mRNA:
- Ugt1a1 (PMID 35728726)

Interactions in context:
- ABCB1A gene mutant form results in decreased susceptibility to the compound (PMID 32387182)
- ABCB1A protein affects the metabolism of the compound (PMID 24727322)
- bis(4-nitrophenyl)phosphate inhibits the reaction [ABCB1A protein affects the metabolism of the compound] (PMID 24727322)
- Everolimus inhibits the reaction [ABCB1A protein affects the metabolism of the compound] (PMID 24727322)
- ABCB1B protein affects the metabolism of the compound (PMID 24727322)
- bis(4-nitrophenyl)phosphate inhibits the reaction [ABCB1B protein affects the metabolism of the compound] (PMID 24727322)
- Everolimus inhibits the reaction [ABCB1B protein affects the metabolism of the compound] (PMID 24727322)
- ABCC2 gene mutant form results in decreased susceptibility to the compound (PMID 32387182)
- ABCG2 gene mutant form results in increased susceptibility to the compound (PMID 32387182)
- ABCG2 protein affects the metabolism of the compound (PMID 24727322)
- bis(4-nitrophenyl)phosphate inhibits the reaction [ABCG2 protein affects the metabolism of the compound] (PMID 24727322)
- Everolimus inhibits the reaction [ABCG2 protein affects the metabolism of the compound] (PMID 24727322)
- Silymarin affects the reaction [the compound results in increased expression of ACTA2 protein] (PMID 28454924)
- [PHY 906 co-treated with the compound] affects the expression of ANXA2 mRNA (PMID 32812032)
- [PHY 906 co-treated with the compound] affects the expression of BCL2A1C mRNA (PMID 32812032)
- [PHY 906 co-treated with the compound] affects the expression of C1QC mRNA (PMID 32812032)
- [PHY 906 co-treated with the compound] affects the expression of C3AR1 mRNA (PMID 32812032)
- EVP 4593 inhibits the reaction [the compound results in increased cleavage of CASP1 protein] (PMID 26431797)
- [the compound co-treated with Lipopolysaccharides] results in increased cleavage of CASP1 protein (PMID 26431797)
- pyrazolanthrone inhibits the reaction [the compound results in increased cleavage of CASP1 protein] (PMID 26431797)
- GSK484 inhibits the reaction [the compound results in decreased expression of CLDN1 protein] (PMID 38341106)
- phenethyl isothiocyanate inhibits the reaction [the compound results in decreased expression of CLDN1 protein] (PMID 38341106)
- 2-(1,3-dimethyl-2,6-dioxo-1,2,3,6-tetrahydro-7H-purin-7-yl)-N-(4-isopropylphenyl)acetamide inhibits the reaction [carvacrol inhibits the reaction [the compound results in increased expression of CXCL1 protein]] (PMID 27838229)
- carvacrol inhibits the reaction [the compound results in increased expression of CXCL1 protein] (PMID 27838229)
- [PHY 906 co-treated with the compound] affects the expression of DDX5 mRNA (PMID 32812032)
- [PHY 906 co-treated with the compound] affects the expression of EIF4E mRNA (PMID 32812032)
- GSK484 inhibits the reaction [the compound results in increased expression of ELANE mRNA] (PMID 38341106)
- phenethyl isothiocyanate inhibits the reaction [the compound results in increased expression of ELANE mRNA] (PMID 38341106)
- [PHY 906 co-treated with the compound] affects the expression of GNG11 mRNA (PMID 32812032)
- phenethyl isothiocyanate inhibits the reaction [the compound results in increased expression of GPT protein] (PMID 38341106)
- [PHY 906 co-treated with the compound] affects the expression of HNRNPA3 mRNA (PMID 32812032)
- Deoxycholic Acid promotes the reaction [the compound results in decreased secretion of IL10 protein] (PMID 26706406)
- Taurodeoxycholic Acid promotes the reaction [the compound results in decreased secretion of IL10 protein] (PMID 26706406)
- EVP 4593 inhibits the reaction [the compound results in increased expression of and results in increased secretion of IL18 protein] (PMID 26431797)
- [the compound co-treated with Lipopolysaccharides] results in increased expression of and results in increased secretion of IL18 protein (PMID 26431797)
- [the compound co-treated with Lipopolysaccharides] results in increased expression of IL18 mRNA (PMID 26431797)
- pyrazolanthrone inhibits the reaction [the compound results in increased expression of and results in increased secretion of IL18 protein] (PMID 26431797)
- 2-(1,3-dimethyl-2,6-dioxo-1,2,3,6-tetrahydro-7H-purin-7-yl)-N-(4-isopropylphenyl)acetamide inhibits the reaction [carvacrol inhibits the reaction [the compound results in increased expression of IL1B protein]] (PMID 27838229)
- carvacrol inhibits the reaction [the compound results in increased expression of IL1B protein] (PMID 27838229)
- [the compound co-treated with Lipopolysaccharides] results in increased expression of and results in increased secretion of IL1B protein (PMID 26431797)
- [the compound co-treated with Lipopolysaccharides] results in increased expression of IL1B mRNA (PMID 26431797)
- the compound results in increased expression of and results in increased cleavage of and results in increased secretion of IL1B protein (PMID 26431797)
- MYD88 protein affects the reaction [the compound affects the expression of IL1B mRNA] (PMID 35728726)
- phenethyl isothiocyanate inhibits the reaction [the compound results in increased expression of IL1B mRNA] (PMID 38341106)
- Silymarin inhibits the reaction [the compound results in increased expression of IL1B protein] (PMID 28454924)
- TLR2 protein affects the reaction [the compound affects the expression of IL1B mRNA] (PMID 35728726)
- TLR4 protein affects the reaction [the compound affects the expression of IL1B mRNA] (PMID 35728726)
- MYD88 protein affects the reaction [the compound results in increased expression of IL6 mRNA] (PMID 35728726)
- Silymarin inhibits the reaction [the compound results in increased expression of IL6 protein] (PMID 28454924)
- TLR2 protein affects the reaction [the compound results in increased expression of IL6 mRNA] (PMID 35728726)
- TLR4 protein affects the reaction [the compound results in increased expression of IL6 mRNA] (PMID 35728726)
- [PHY 906 co-treated with the compound] affects the expression of LYZ2 mRNA (PMID 32812032)
- 2-(1,3-dimethyl-2,6-dioxo-1,2,3,6-tetrahydro-7H-purin-7-yl)-N-(4-isopropylphenyl)acetamide inhibits the reaction [carvacrol inhibits the reaction [the compound results in increased activity of MPO protein]] (PMID 27838229)
- carvacrol inhibits the reaction [the compound results in increased activity of MPO protein] (PMID 27838229)
- GSK484 inhibits the reaction [the compound results in increased activity of MPO protein] (PMID 38341106)
- GSK484 inhibits the reaction [the compound results in increased expression of MPO mRNA] (PMID 38341106)
- phenethyl isothiocyanate inhibits the reaction [the compound results in increased activity of MPO protein] (PMID 38341106)
- phenethyl isothiocyanate inhibits the reaction [the compound results in increased expression of MPO mRNA] (PMID 38341106)
- MYD88 protein affects the reaction [the compound affects the expression of NR1I2 mRNA] (PMID 35728726)
- MYD88 protein affects the reaction [the compound affects the expression of NR1I3 mRNA] (PMID 35728726)
- MYD88 protein affects the reaction [the compound affects the expression of TNF mRNA] (PMID 35728726)
- MYD88 protein affects the reaction [the compound results in decreased expression of UGT1A1 mRNA] (PMID 35728726)
- MYD88 protein affects the susceptibility to the compound (PMID 35728726)
- [PHY 906 co-treated with the compound] affects the expression of NCF1 mRNA (PMID 32812032)
- carvacrol inhibits the reaction [the compound results in increased expression of NFKB1 protein] (PMID 27838229)
- Silymarin inhibits the reaction [the compound results in increased expression of NFKB1 protein] (PMID 28454924)
- GSK484 inhibits the reaction [the compound results in increased expression of NOS2 mRNA] (PMID 38341106)
- phenethyl isothiocyanate inhibits the reaction [the compound results in increased expression of NOS2 mRNA] (PMID 38341106)
- TLR2 protein affects the reaction [the compound affects the expression of NR1I2 mRNA] (PMID 35728726)
- TLR4 protein affects the reaction [the compound affects the expression of NR1I2 mRNA] (PMID 35728726)
- TLR2 protein affects the reaction [the compound affects the expression of NR1I3 mRNA] (PMID 35728726)
- TLR4 protein affects the reaction [the compound affects the expression of NR1I3 mRNA] (PMID 35728726)
- GSK484 inhibits the reaction [the compound results in decreased expression of OCLN protein] (PMID 38341106)
- phenethyl isothiocyanate inhibits the reaction [the compound results in decreased expression of OCLN protein] (PMID 38341106)
- [PHY 906 co-treated with the compound] affects the expression of PFDN2 mRNA (PMID 32812032)
- [PHY 906 co-treated with the compound] affects the expression of PRR15 mRNA (PMID 32812032)
- [PHY 906 co-treated with the compound] affects the expression of PRSS12 mRNA (PMID 32812032)
- carvacrol inhibits the reaction [the compound results in increased expression of PTGS2 protein] (PMID 27838229)
- [PHY 906 co-treated with the compound] affects the expression of RGS10 mRNA (PMID 32812032)
- [PHY 906 co-treated with the compound] affects the expression of SKINT5 mRNA (PMID 32812032)
- [PHY 906 co-treated with the compound] affects the expression of TARDBP mRNA (PMID 32812032)
- GSK484 inhibits the reaction [the compound results in decreased expression of TJP1 protein] (PMID 38341106)
- phenethyl isothiocyanate inhibits the reaction [the compound results in decreased expression of TJP1 protein] (PMID 38341106)
- TLR2 protein affects the reaction [the compound affects the expression of TNF mRNA] (PMID 35728726)
- TLR2 protein affects the reaction [the compound results in decreased expression of UGT1A1 mRNA] (PMID 35728726)
- TLR2 protein affects the susceptibility to the compound (PMID 35728726)
- Silymarin inhibits the reaction [the compound results in increased expression of TLR4 protein] (PMID 28454924)
- TLR4 protein affects the reaction [the compound affects the expression of TNF mRNA] (PMID 35728726)
- TLR4 protein affects the reaction [the compound results in decreased expression of UGT1A1 mRNA] (PMID 35728726)
- TLR4 protein affects the susceptibility to the compound (PMID 35728726)
- [PHY 906 co-treated with the compound] affects the expression of TMSB4X mRNA (PMID 32812032)
- 2-(1,3-dimethyl-2,6-dioxo-1,2,3,6-tetrahydro-7H-purin-7-yl)-N-(4-isopropylphenyl)acetamide inhibits the reaction [carvacrol inhibits the reaction [the compound results in increased expression of TNF protein]] (PMID 27838229)
- carvacrol inhibits the reaction [the compound results in increased expression of TNF protein] (PMID 27838229)
- GSK484 inhibits the reaction [the compound results in increased expression of TNF mRNA] (PMID 38341106)
- phenethyl isothiocyanate inhibits the reaction [the compound results in increased expression of TNF mRNA] (PMID 38341106)
- [PHY 906 co-treated with the compound] affects the expression of TYROBP mRNA (PMID 32812032)

Effects on cell and tissue processes:
- the compound results in increased apoptotic process, in Lens, Crystalline (PMID 11888671)
- the compound results in increased apoptotic process, in Ovary, Granulosa Cells (PMID 21475811)
- TRP53 protein affects the reaction [the compound results in increased apoptotic process], in Lens, Crystalline (PMID 11888671)
- the compound results in decreased blood circulation, in Intestines (PMID 38341106)
- phenethyl isothiocyanate inhibits the reaction [the compound results in decreased blood circulation], in Intestines (PMID 38341106)
- GSK484 inhibits the reaction [the compound results in increased blood coagulation], in Cardiovascular System (PMID 38341106)
- the compound results in increased blood coagulation, in Cardiovascular System (PMID 38341106)
- phenethyl isothiocyanate inhibits the reaction [the compound results in increased blood coagulation], in Cardiovascular System (PMID 38341106)
- the compound promotes the reaction [Dianhydrogalactitol results in increased cell death], in Prostate, Cell Line, Tumor (PMID 32709853)
- 2-(1,3-dimethyl-2,6-dioxo-1,2,3,6-tetrahydro-7H-purin-7-yl)-N-(4-isopropylphenyl)acetamide inhibits the reaction [carvacrol inhibits the reaction [the compound results in decreased glutathione biosynthetic process]], in Jejunum (PMID 27838229)
- carvacrol inhibits the reaction [the compound results in decreased glutathione biosynthetic process], in Jejunum (PMID 27838229)
- the compound results in decreased glutathione biosynthetic process, in Jejunum (PMID 27838229)
- 2-(1,3-dimethyl-2,6-dioxo-1,2,3,6-tetrahydro-7H-purin-7-yl)-N-(4-isopropylphenyl)acetamide inhibits the reaction [carvacrol inhibits the reaction [the compound results in increased inflammatory response]], in Jejunum (PMID 27838229)
- carvacrol inhibits the reaction [the compound results in increased inflammatory response], in Jejunum (PMID 27838229)
- the compound results in increased inflammatory response, in Jejunum (PMID 27838229)
- the compound results in increased leukocyte migration involved in immune response, in Ileum (PMID 35728726)
- the compound results in increased leukocyte migration involved in inflammatory response, in Liver (PMID 35728726)
- 2-(1,3-dimethyl-2,6-dioxo-1,2,3,6-tetrahydro-7H-purin-7-yl)-N-(4-isopropylphenyl)acetamide inhibits the reaction [carvacrol inhibits the reaction [the compound results in increased lipid catabolic process]], in Jejunum (PMID 27838229)
- carvacrol inhibits the reaction [the compound results in increased lipid catabolic process], in Jejunum (PMID 27838229)
- the compound results in increased lipid catabolic process, in Jejunum (PMID 27838229)
- the compound results in increased lipid oxidation, in Liver (PMID 28454924)
- [the compound results in increased lipid oxidation] which results in increased abundance of Malondialdehyde, in Liver (PMID 28454924)
- Silymarin inhibits the reaction [the compound results in increased lipid oxidation], in Liver (PMID 28454924)
- Silymarin inhibits the reaction [[the compound results in increased lipid oxidation] which results in increased abundance of Malondialdehyde], in Liver (PMID 28454924)
- [the compound co-treated with Lipopolysaccharides] results in increased macrophage activation, in Bone Marrow, Macrophages (PMID 26431797)
- 2-(1,3-dimethyl-2,6-dioxo-1,2,3,6-tetrahydro-7H-purin-7-yl)-N-(4-isopropylphenyl)acetamide inhibits the reaction [carvacrol inhibits the reaction [the compound results in increased necrotic cell death]], in Jejunum (PMID 27838229)
- carvacrol inhibits the reaction [the compound results in increased necrotic cell death], in Jejunum (PMID 27838229)
- the compound results in increased necrotic cell death, in Jejunum (PMID 27838229)
- the compound results in increased neutrophil migration, in Jejunum (PMID 35728726)
- 2-(1,3-dimethyl-2,6-dioxo-1,2,3,6-tetrahydro-7H-purin-7-yl)-N-(4-isopropylphenyl)acetamide inhibits the reaction [carvacrol inhibits the reaction [the compound results in increased nitric oxide biosynthetic process]], in Jejunum (PMID 27838229)
- carvacrol inhibits the reaction [the compound results in increased nitric oxide biosynthetic process], in Jejunum (PMID 27838229)
- the compound results in increased nitric oxide biosynthetic process, in Jejunum (PMID 27838229)
- the compound results in increased positive regulation of macrophage chemotaxis, in Intestines (PMID 26431797)
- the compound results in increased positive regulation of neutrophil extravasation, in Liver (PMID 28454924)
- EVP 4593 inhibits the reaction [the compound results in increased positive regulation of NLRP3 inflammasome complex assembly], in Colon (PMID 26431797)
- the compound results in increased positive regulation of NLRP3 inflammasome complex assembly, in Colon (PMID 26431797)
- pyrazolanthrone inhibits the reaction [the compound results in increased positive regulation of NLRP3 inflammasome complex assembly], in Colon (PMID 26431797)
- the compound results in increased protein oxidation, in Liver (PMID 28454924)
- Silymarin inhibits the reaction [the compound results in increased protein oxidation], in Liver (PMID 28454924)
- the compound affects sulfur compound metabolic process, in Liver (PMID 28454924)
- [the compound affects sulfur compound metabolic process] which results in decreased abundance of Sulfhydryl Compounds, in Liver (PMID 28454924)
- Silymarin inhibits the reaction [the compound affects sulfur compound metabolic process], in Liver (PMID 28454924)
- Silymarin inhibits the reaction [[the compound affects sulfur compound metabolic process] which results in decreased abundance of Sulfhydryl Compounds], in Liver (PMID 28454924)
- [Paclitaxel results in increased xenobiotic metabolic process] which results in increased abundance of the compound metabolite, in Hepatocytes, Cells, Cultured (PMID 28242239)
- TLR4 protein mutant form inhibits the reaction [[Paclitaxel results in increased xenobiotic metabolic process] which results in increased abundance of the compound metabolite], in Hepatocytes, Cells, Cultured (PMID 28242239)

Compound: Irinotecan (MeSH D000077146)
